Relations of Homo sapiens RAC1 in PhosphoSitePlus, through Pathway Commons

RAC1 has its phosphorylation controlled by AKT1 [PMID 10617634, 16831194, 17088251, 19574224, 23512198, 35544764]; MAPK3 [PMID 23312004, 24043306, 26816343, 30062409, 33417283]; PTK2 [PMID 20736484, 22163037, 34252134]; SRC [PMID 20736484, 22163037, 34252134].
RAC1 has its state changed by AKT1 [PMID 7627555, 9808620, 9860979, 10617634, 10727406, 11257116 and 45 more]; MAPK3 [PMID 15657136, 17202194, 21107423, 21419341, 23312004, 24043306 and 3 more]; PTK2 [PMID 7479768, 7627555, 7721814, 7753201, 8643598, 8810315 and 157 more]; SRC [PMID 1374684, 1381348, 1652056, 2466336, 2833705, 7479768 and 323 more].